Pathway figure: This figure is a schematic diagram illustrating the immune pathway of P
Paper: Integrin β Regulates the Hepatopancreas Antiviral Innate Immune System by Affecting the Expression of Antimicrobial Peptides in Penaeus vannamei. Bingbing Yang, et al. Int J Mol Sci. 2025 Sep;26(17). PMC12429787, F9

Caption: This figure is a schematic diagram illustrating the immune pathway of P. vannamei in response to certain diseases regulated by Integrin β. After the knockdown of Integrin β, it was observed that viral replication increased, and the survival rate of the shrimp decreased. Further exploration of its molecular mechanism revealed that Integrin β might affect other receptors and, through regulating the Toll, IMD, and STAT signaling pathways, regulate the expression of antimicrobial peptides, thereby influencing the innate immune system of P. vannamei against diseases. This schematic diagram was drawn using the Figdraw 2.0 software (https://www.figdraw.com/static/index.html#/, accessed on 10 May 2025). Explanation: The cross mark in the pattern diagram represents knockdown
